# The Organellar-targeting Adaptor Protein Complex (O-APC) Family (TC 9.B.278)

Transporter Classification Database family. Class 9: Incompletely Characterized Transport Systems; subclass 9.B: Putative transport proteins.

The Organellar-targeting Adaptor Protein Complex (O-APC) Family Selective transport of transmembrane proteins to different intracellular compartments often involves the recognition of sorting signals in the cytosolic domains of the proteins by components of membrane coats. Some of these coats have as their key components a family of heterotetrameric adaptor protein (AP) complexes named AP-1 through AP-5. AP complexes play important roles in all cells, but their functions are most critical in neurons because of the extreme compartmental complexity of these cells. Accordingly, various diseases caused by mutations in AP subunit genes exhibit a range of neurological abnormalities as their most salient features. Guardia et al. 2018 discussed the properties of the different AP complexes, with a focus on their roles in neuronal physiology and pathology. AP-4 vesicles contribute to spatial control of autophagy via RUSC-dependent peripheral delivery of ATG9A (Davies et al. 2018). Three transmembrane cargo proteins, ATG9A, SERINC1 and SERINC3, and two AP-4 accessory proteins, RUSC1 and RUSC2 are involved. Davies et al. 2018 demonstrated that AP-4 deficiency causes mis-sorting of ATG9A in diverse cell types as well as dysregulation of autophagy. RUSC2 facilitates the transport of AP-4-derived, ATG9A-positive vesicles from the trans-Golgi network to the cell periphery. These vesicles cluster in close association with autophagosomes, suggesting they are the 'ATG9A reservoir' required for autophagosome biogenesis.